Reaction: NADP+ + Alcohol <-> H+ + NADPH + (+)-Camphorquinone (SABIO-RK)

Sus scrofa: alcohol dehydrogenase (NADP+) (EC 1.1.1.2), AKR1A1 (P50578). Source: Triphosphopyridine Nucleotide-linked Aldehyde Reductase (PMID 4402936).
  NADP+ + Alcohol => H+ + NADPH + (+)-Camphorquinone; tissue kidney; pH 7.5, 25 °C; kcat 5.6 s^-1, Km((+)-Camphorquinone) 0.00033 M, concentration(NADPH) 0.0002 M, concentration((+)-Camphorquinone) 0.001 M